Automatic matches of the figure's words to Homo sapiens gene names (unchecked): EGF, DSC1, EGFR, ERBIN, DSG1, DSG2, CAV1, CCND1, CTNNB1, SNAI2, MMP7, DSG3, DSC2, PKP1, PKP3, KLK5
Automatic matches of the figure's words to Mus musculus gene names (unchecked): Egf, Dsc1, Egfr, Erbin, Dsg2, Cav1, Myc, Ccnd1, Ctnnb1, Snai2, Mmp7, Dsg3, Dsc2, Pkp1, Pkp3, Klk5

Caption: Role of desmosome in head and neck cancer. The inhibitor PKI166 inhibits the phosphorylation of EGFR, DSG2, and PG, and upregulates the expression of DSG2 and DSC2, thereby stabilizing cell-cell adhesion. Cisplatin upregulates β-catenin and down-regulated PG, leading to cisplatin resistance in head and neck cancer cells. Cetuximab upregulates the expression of EGFR and DSG3 in head and neck cancer cells. EGFR enhances ADAM-mediated intracellular hydrolysis of DSG2, resulting in desmosome loss. DSG3 enhances PKC-mediated phosphorylation of c-JUN, AP-1, and Ezrin. KLK5 cleaves DSG1, causing desmosome breakdown. Transcription factor SNAI2 causes desmosome breakdown by downregulating DSG3, DSC2, PKP1, and PG. PG inhibits the transcriptional regulation of TCF/LEF in the nucleus. When PG is recruited to the cell membrane by DSG3, TCF/LEF transcription is activated, and the expressions of target genes c-MYC, Cyclin D1, and MMP7 are upregulated. PG interacts with p53 to promote the expression of the target gene 14-3-3σ. DSG1 and Erbin inhibit the EGF/EGFR/Erk1/2 signaling pathway. DSG2 promotes extracellular vesicle secretion by inhibiting CAV1. DSG2 palmitoylation stimulates extracellular vesicle secretion. DSG2 C-terminal and IL8 are present in extracellular vesicles and encourage the growth of fibroblasts and HNC cells. DSC1 upregulates the expression of c-MYC, Cyclin D1, and β-catenin. DNP promotes PKP3 expression by inhibiting miR-149. PG can upregulate BCL2.
Paper: Paradoxical Roles of Desmosomal Components in Head and Neck Cancer. Yin-Qiao Liu, et al. Biomolecules. 2021 Jun;11(6):914. PMC8234459, F3
Pathway figure: Paradoxical Roles of Desmosomal Components in Head and Neck Cancer
